Sesterfisherol
KEGG compound C21701

## Properties
* Formula: C25H42O
* Exact mass: 358.3236
* Mol weight: 358.60

## Reactions
* all-trans-Pentaprenyl diphosphate + H2O <=> Sesterfisherol + Diphosphate (R11841, EC 4.2.3.176)

## Cross-references
* PubChem: 350078278
